FKBP8: innate immunity interactions
Curated in InnateDB. Organism: Homo sapiens.

ADRB2 interacts with FKBP8 (physical association). coimmunoprecipitation, epithelial cell, embryonic kidney cell line, PMID 23798571; affinity chromatography technology, PMID 23798571
BCL2 physically interacts with FKBP8 (physical interaction). anti tag coimmunoprecipitation, PMID 15733859; two hybrid, PMID 15733859; pull down, PMID 15733859; pull down, PMID 17379601; pull down, PMID 15990872; far western blotting, PMID 17942410
FKBP8 interacts with BCL2 (physical association). pull down, PMID 17942410; two hybrid, PMID 12510191; anti tag coimmunoprecipitation, fibroblast, embryonic fibroblast cell line, PMID 12510191; coimmunoprecipitation, epithelial cell, cervical cancer cell line, PMID 12510191; affinity chromatography technology, PMID 12510191; imaging technique, PMID 15733859; affinity chromatography technology, PMID 17942410; affinity chromatography technology, PMID 15990872; two hybrid, PMID 15733859
FKBP8 interacts with Bcl2l1 (physical association). anti tag coimmunoprecipitation, fibroblast, embryonic fibroblast cell line, PMID 12510191
FKBP8 interacts with CALM3 (physical association). pull down, epithelial cell, neuroblastoma cell line, PMID 17942410
FKBP8 interacts with EGLN1 (physical association). pull down, PMID 17353276; anti tag coimmunoprecipitation, kidney cell line, PMID 17353276; anti tag coimmunoprecipitation, epithelial cell, embryonic kidney cell line, PMID 24145445; two hybrid, PMID 17353276; gal4 vp16 complementation, PMID 17353276
FKBP8 interacts with EGLN3 (physical association). anti tag coimmunoprecipitation, epithelial cell, embryonic kidney cell line, PMID 24145445
FKBP8 interacts with KCNH2 (physical association). anti tag coimmunoprecipitation, kidney cell line, PMID 17569659; coimmunoprecipitation, kidney cell line, PMID 17569659; affinity chromatography technology, PMID 17569659
FKBP8 interacts with MTOR (physical association). coimmunoprecipitation, kidney cell line, PMID 17991864; affinity chromatography technology, PMID 17991864
FKBP8 interacts with Ppp3ca (physical association). anti tag coimmunoprecipitation, fibroblast, embryonic fibroblast cell line, PMID 12510191
FKBP8 interacts with RHEB (physical association). anti tag coimmunoprecipitation, kidney cell line, PMID 18676370; pull down, PMID 18658153; affinity chromatography technology, PMID 17991864
FKBP8 interacts with RPTOR (physical association). coimmunoprecipitation, kidney cell line, PMID 17991864; affinity chromatography technology, PMID 17991864
FKBP8 interacts with ZFYVE27 (physical association). two hybrid, PMID 18459960; anti tag coimmunoprecipitation, kidney cell line, PMID 18459960
HSP90AA1 interacts with FKBP8 (physical association). anti tag coimmunoprecipitation, PMID 17024179; coimmunoprecipitation, epithelial cell, neuroblastoma cell line, PMID 17379601; affinity chromatography technology, PMID 17379601; affinity chromatography technology, PMID 17024179; affinity chromatography technology, PMID 21360678
MLST8 interacts with FKBP8 (physical association). coimmunoprecipitation, kidney cell line, PMID 17991864; affinity chromatography technology, PMID 17991864
PPP3CA interacts with FKBP8 (physical association; PPP3CA as inhibitor, FKBP8 as enzyme). coimmunoprecipitation, epithelial cell, cervical cancer cell line, PMID 12510191
PSMC1 interacts with FKBP8 (physical association). anti tag coimmunoprecipitation, kidney cell line, PMID 17573772; pull down, PMID 17573772; affinity chromatography technology, PMID 17573772